EC 2.1.1.356: [histone H3]-lysine(27) N-trimethyltransferase

Reaction catalysed:
- L-lysyl(27)-[histone H3] + 3 S-adenosyl-L-methionine = N(6),N(6),N(6)-trimethyl-L-lysyl(27)-[histone H3] + 3 S-adenosyl-L-homocysteine + 3 H(+)
Comments:
- This entry describes enzymes that successively methylate the L-lysine(27) residue of histone H3 (H3K27), ultimately generating a trimethylated form.
- These modifications influence the binding of chromatin-associated proteins.
- The methylation of lysine(27) leads to transcriptional repression of the affected target genes.
- The enzyme associates with other proteins to form a complex that is essential for activity.
- The enzyme can also methylate some non-histone proteins. cf. EC 2.1.1.369 and EC 2.1.1.371.
Class: Transferases (EC 2.-.-.-) > Transferring one-carbon groups (EC 2.1.-.-) > Methyltransferases (EC 2.1.1.-)
Rhea reactions: L-lysyl(27)-[histone H3] + 3 S-adenosyl-L-methionine = N(6),N(6),N(6)-trimethyl-L-lysyl(27)-[histone H3] + 3 S-adenosyl-L-homocysteine + 3 H(+) (RHEA:60292)

Swiss-Prot proteins (22 in 15 organisms):
- Arabidopsis thaliana (Mouse-ear cress): EZA1 (Q9ZSM8), MEA (O65312)
- Bos taurus (Bovine): EZH1 (A7E2Z2)
- Caenorhabditis elegans: mes-2 (O17514)
- Danio rerio (Zebrafish) (Brachydanio rerio): ezh2 (Q08BS4)
- Drosophila melanogaster (Fruit fly): E(z) (P42124)
- Homo sapiens (Human): EZH1 (Q92800), EZH2 (Q15910)
- Macaca fascicularis (Crab-eating macaque) (Cynomolgus monkey): EZH2 (Q4R381)
- Mus musculus (Mouse): Ezh1 (P70351), Ezh2 (Q61188)
- Oryza sativa subsp. indica (Rice): EZ1 (Q84UI6)
- Oryza sativa subsp. japonica (Rice): CLF (Q5VN06), EZ1 (Q10MI4)
- Pongo abelii (Sumatran orangutan) (Pongo pygmaeus abelii): EZH1 (Q5RDS6)
- Thermochaetoides thermophila (strain DSM 1495 / CBS 144.50 / DAOM 24625 / IMI 039719) (Chaetomium thermophilum): EZH2 (G0SDW4)
- Xenopus laevis (African clawed frog): ezh2-a (Q98SM3), ezh2-b (Q4V863)
- Xenopus tropicalis (Western clawed frog) (Silurana tropicalis): ezh2 (Q28D84)
- Zea mays (Maize): EZ1 (Q8S4P6), EZ2 (Q8S4P5), EZ3 (Q8S4P4)
